Pathway figure: New perspectives for targeting RAF kinase in human cancer
Paper: New perspectives for targeting RAF kinase in human cancer. Zoi Karoulia, et al. Nat Rev Cancer. 2017 Nov;17(11):676-691. PMC6000833, Figure 2

Caption: a ∣ Structural features of representative RAF inhibitors bound to a BRAF dimer. The three structural types of RAF inhibitor bound to BRAF are shown as ribbon representations: Vemurafenib (VEM), a type I1/2 inhibitor (αC-OUT/DFG-IN), AZ628 (AZ), a type II inhibitor (αC-IN/DFG-OUT), and SB590885 (SB), a type I inhibitor (αC-IN/DFG-IN). Vemurafenib and other type I1/2 inhibitors stabilize the αC-helix (red) of the first BRAF protomer to the OUT position and the αC-helix (green) of the second BRAF protomer to the IN position (Protein Data Bank (PDB) ID: 3OG7). AZ628 and other type II inhibitors stabilize the αC-helix of the first BRAF protomer (red) and the αC-helix of the second BRAF protomer (green) to the IN position (PDB ID: 4RZW). SB590885 and other type I inhibitors stabilize both the αC-helix of the first BRAF protomer (red) and the αC-helix of the second BRAF protomer (green) to the IN position (PDB ID: 2FB8). AZ628 and other type II inhibitors induce the DFG motif to an OUT conformation, while other inhibitors of the type I and I1/2 groups maintain the DFG in an IN conformation. b ∣ Schematic showing the αC-OUT RAF inhibitor-induced paradoxical RAF pathway activation and negative allostery. Most αC-OUT RAF inhibitors stabilize the αC-helix (indicated by the red wavy line in the kinase domain) in the overall OUT position (1). However, the C-terminal αC-helix residue R506 is displaced into the IN position, which promotes the interaction of RAF with RAS-GTP (2). Subsequently, RAF is primed through phosphorylation and dimerization. RAF inhibitor binding to one protomer and stabilization of the αC-helix in the OUT position sterically prevents inhibitor binding to the second monomer (negative allostery), leading to paradoxical pathway activity (3). c ∣ Schematic showing αC-IN RAF inhibitor-induced RAF activation and effective dimer inhibition. By stabilizing the αC-helix in the IN position (1), αC-IN RAF inhibitors promote the formation of the RAF–RAS–GTP complex (2). This is followed by RAF phosphorylation and dimerization. Due to low negative allostery, RAF inhibitors belonging to this group effectively bind and inhibit both protomers in the RAF dimer (3). INH, inhibitor; NTD, N-terminal domain.
